Complex: Muscarinic acetylcholine receptor M3
Organism: Rattus norvegicus
Source: CORUM 5.0

Subunits:
- Chrm3